Regulon: NhaR regulon
Species: Shewanella sp MR-4
Database: RegPrecise 3
Biological process: Osmotic stress response
Effector: Potassium ion
Regulator family: LysR
Regulator locus tag: Shewmr4_2858
Regulog: NhaR - Shewanellaceae
Regulator type: Transcription factor
Regulation mode: activator
Size: 9 genes in 3 operons
Method: comparative genomics reconstruction; positions are relative to the first gene's start codon

Regulated operons:
Operon nhaA-SO1337-nhaR
  Site: CCTCGGAATTAACGAGG at -96 (score 5.7)
  nhaA (Shewmr4_2860): Na+/H+ antiporter NhaA
  SO1337 (Shewmr4_2859): hypothetical protein
  nhaR (Shewmr4_2858): Transcriptional activator of sodium-proton antiporter, LysR family
Operon otr
  Site: CCTCGGTATTGCCGAGG at -30 (score 5.9)
  otr (Shewmr4_3513): Octaheme tetrathionate reductase
Operon ccoH-ccoI-ccoS-SO2357-fnr
  Site: CCTCGATAACGTCGAGG at -88 (score 5.6)
  ccoH (Shewmr4_2010): Cbb3-type cytochrome oxidase assembly protein
  ccoI (Shewmr4_2011): Cbb3-type cytochrome oxidase, copper translocating P-ATPase
  ccoS (Shewmr4_2012): Cbb3-type cytochrome oxidase assembly protein
  SO2357 (Shewmr4_2013): Integral membrane protein
  fnr (Shewmr4_2014): Fumarate and nitrate reduction regulatory protein, Crp family
